Sox2 (SRY (sex determining region Y)-box 2)
Mus musculus, TRRUST v2

Content: regulatory links found by sentence-based text mining and checked by hand

Activated targets (14):
- Atoh1 (atonal bHLH transcription factor 1): PMID 22340499
- Birc5 (baculoviral IAP repeat-containing 5): PMID 23301561
- Cdkn1b (cyclin dependent kinase inhibitor 1B): PMID 22855803
- Egfr (epidermal growth factor receptor): PMID 19882665
- Lefty1 (left right determination factor 1): PMID 16954384
- Neurog1 (neurogenin 1): PMID 23447599, 22513373
- Nkx2-1 (NK2 homeobox 1): PMID 23444355
- Nr2e1 (nuclear receptor subfamily 2, group E, member 1): PMID 22194602
- Pou1f1 (POU domain, class 1, transcription factor 1): PMID 22945632
- Pou5f1 (POU domain, class 5, transcription factor 1): PMID 15988017, 15557334, 18213644
- Six3 (sine oculis-related homeobox 3): PMID 23792023
- Sox2 (SRY (sex determining region Y)-box 2): PMID 15988017
- Utf1 (undifferentiated embryonic cell transcription factor 1): PMID 15923625, 10409735
- Zscan10 (zinc finger and SCAN domain containing 10): PMID 17344211

Repressed targets (4):
- Ccnd1 (cyclin D1): PMID 25482558
- Lef1 (lymphoid enhancer binding factor 1): PMID 24487391
- Nanog (Nanog homeobox): PMID 22745796, 15860457, 16541131, 20872845, 22787153
- Xist (inactive X specific transcripts): PMID 21085182

Targets reported both ways (1):
- Fgf4 (fibroblast growth factor 4): PMID 23939864, 7590241, 15349837, 14988001

Targets, direction not stated (9):
- Gli3 (GLI-Kruppel family member GLI3): PMID 21532573
- Jag1 (jagged 1): PMID 21532573
- Ly6a (lymphocyte antigen 6 family member A): PMID 25210856
- Mir302a (microRNA 302a): PMID 24040406
- Mycn (Mycn proto-oncogene, bHLH transcription factor): PMID 21532573
- Neurod1 (neurogenic differentiation 1): PMID 22513373
- Sema6a (sema domain, transmembrane domain (TM), and cytoplasmic domain, (semaphorin) 6A): PMID 17671748
- Shh (sonic hedgehog signaling molecule): PMID 19734891
- Zfp819 (zinc finger protein 819): PMID 23954693
